RHEA:45056: deoxynogalonate monooxygenase

Enzyme classification: EC 1.13.12.22, deoxynogalonate monooxygenase
Equation: deoxynogalonate + O2 = nogalonate + H2O + H(+)
Left side:
- deoxynogalonate [12-deoxynogalonate(1−)]: CHEBI:84900; formula C20H15O7, charge -1; SMILES CC(=O)CC(=O)c1c(CC(=O)[O-])cc2c(c1O)C(=O)c1c(O)cccc1C2
- O2 [dioxygen]: CHEBI:15379; formula O2, charge 0; SMILES O=O
Right side:
- nogalonate [nogalonate(2−)]: CHEBI:84897; formula C20H12O8, charge -2; SMILES CC(=O)CC(=O)c1c(CC(=O)[O-])cc2c(c1O)C(=O)c1c([O-])cccc1C2=O
- H2O [water]: CHEBI:15377; formula H2O, charge 0; SMILES O
- H(+) [hydron]: CHEBI:15378; formula H, charge 1; SMILES [H+]
Reaction SMILES (left to right): CC(=O)CC(=O)C1=C(O)C2=C(C=C1CC(=O)[O-])CC1=CC=CC(O)=C1C2=O.O=O>>CC(=O)CC(=O)C1=C(O)C2=C(C=C1CC(=O)[O-])C(=O)C1=CC=CC([O-])=C1C2=O.[H]O[H].[H+]
Status: approved, chemically balanced.
Cross-references: MetaCyc RXN-16270; KEGG R09327

Enzymes curated in Swiss-Prot (1 proteins, 1 organisms):
- Streptomyces nogalater: snoaB, Deoxynogalonate monooxygenase (O54259; curator inference; PMID:19255477, PMID:20052967)

Literature: PMID:19255477, PMID:20052967
